Automatic matches of the figure's words to Homo sapiens gene names (unchecked): LAT, DAO, MPI, MAX

Caption: MAPK Signaling Pathway. MAPK signaling pathway and the associated genes. The over-expressed and down-expressed genes on the pathway are shown in red and blue respectively.
Paper: Gene and pathway identification with Lp penalized Bayesian logistic regression. Zhenqiu Liu, et al. BMC Bioinformatics. 2008;9:412-412. PMC2567351, F2
Pathway figure: MAPK Signaling Pathway
